Candidate Homo sapiens genes, from OCR of the figure and alias matching: ANGPT2, VPS51, AGTR1, MTG1, RHOA, ZHX2, ARAF, BRAF, RAF1, MAP2K7, MAP2K1, MAP2K2, ROCK1, ROCK2, EPHB2, MAPK1, MAPK3, MAPK8, MAPK9, MAPK10, MLC1, FOS, JUN, FOSB, JUNB, JUND, FOSL1, FOSL2

Caption: Antifibrosis mechanisms of QSKL on the RhoA/ROCK and MAPK pathways. The RhoA/ROCK and MAPK pathways contribute to fibrosis by promoting the migration and proliferation of fibroblasts. During the fibrotic process, Ang II combines with AT-1R, which can interact with G-proteins such as RhoA. After receiving a signal from AT-1R, RhoA will activate the target proteins, such as ROCK1 and ROCK2, which in turn phosphorylate MLC and enhance the cytoplasmic division during fibroblast proliferation. Meanwhile, MLC promotes cell migration by accelerating the turnover of focal adhesion plaques. RhoA can also activate the raf protein on the upper stream of the MAPK signaling pathway. Activated raf stimulates MEK which then phosphorylates the ERK and JNK proteins. Phosphorylated ERK and JNK activate certain transcription factors that translocate into the nucleus and stimulate fibroblast proliferation. QSKL inhibits the proliferation and migration of the fibroblasts by acting on the key molecules in the RhoA/ROCK and MAPK signaling pathways, thereby exerting antifibrosis effects.
Paper: Effect of QSKL on MAPK and RhoA Pathways in a Rat Model of Heart Failure. Kai Xia, et al. Evid Based Complement Alternat Med. 2017;2017:3903898. PMC5412174, F10
Pathway figure: Antifibrosis mechanisms of QSKL on the RhoA/ROCK and MAPK pathways
